# ScrR regulon

Organism: Serratia proteamaculans 568
Source: RegPrecise 3
Regulator type: Transcription factor
Regulation mode: repressor
Size: 5 genes in 2 operons
Method: comparative genomics reconstruction; positions are relative to the first gene's start codon

Regulated operons:
- scrK. Site: TTGCTAAACCGGTTCTTCTA at -62 (score 5.9). Genes: scrK (Spro_4203): Fructokinase (EC 2.7.1.4).
- scrY-scrA-scrB-scrR. Sites: TAGCTGAATCGGGTTAGCAA at -123 (score 5.4); CTGAAAAACCGGTTTAGCAA at -63 (score 6). Genes: scrY (Spro_4204): Putative sucrose porin; scrA (Spro_4205): PTS system sucrose-specific EIIBC component, EC=2.7.1.69; scrB (Spro_4206): Sucrose-6-phosphate hydrolase (sucrase) EC=3.2.1.26; scrR (Spro_4207): Sucrose operon repressor ScrR, LacI family.

Biological process: Sucrose utilization
Effector: Sucrose-6-phosphate
Regulator family: LacI
Regulator locus tag: Spro_4207
Regulog: ScrR - Enterobacteriales
